C19orf66: innate immunity interactions
Curated in InnateDB. Organism: Homo sapiens.

LARP1 interacts with C19orf66 (physical association). pull down, epithelial cell, liver, PMID 26735137
PABPC1 interacts with C19orf66 (physical association). anti tag coimmunoprecipitation, hepatocyte, carcinoma cell, PMID 26735137